Organism: Homo sapiens
Source: PhosphoSitePlus regulatory sites

Modified sites with a known effect (6):
- K51 ubiquitylation: TRCLPGHkEEEDGEG | function: protein degradation | process: cell differentiation, inhibited | PMID 31907393
- K68 ubiquitylation: PGEQGGGkLVLSSLP | function: protein degradation | process: cell differentiation, inhibited | PMID 31907393
- K129 acetylation: EITKRRRkACQACRF | domain zf-C4 | function: molecular association, regulation | process: transcription, inhibited | other binding: DNA (disrupted) | PMID 20484414
- K138 acetylation: CQACRFTkCLRVGML | domain zf-C4 | function: molecular association, regulation | process: transcription, inhibited | other binding: DNA (disrupted) | PMID 20484414
- K160 acetylation: RVRGGRQkYKRRPEV | function: molecular association, regulation | process: transcription, inhibited | other binding: DNA (disrupted) | PMID 20484414
- K162 acetylation: RGGRQKYkRRPEVDP | function: molecular association, regulation | process: transcription, inhibited | other binding: DNA (disrupted) | PMID 20484414

Protein: ESRRA (estrogen related receptor alpha)
Protein type: DNA-binding; Nuclear receptor; Transcription regulation
UniProt: P11474
